aclacinomycin methylesterase
Rhea reaction RHEA:37891

Enzyme classification: EC 3.1.1.95, aclacinomycin methylesterase
Equation: aclacinomycin T + H2O = 15-demethylaclacinomycin T + methanol
Left side:
- aclacinomycin T [aclacinomycin T zwitterion]: CHEBI:77979; formula C30H35NO10, charge 0; SMILES CC[C@@]1(O)C[C@H](O[C@H]2C[C@H]([NH+](C)C)[C@H](O)[C@H](C)O2)c2c(cc3c(c2[O-])C(=O)c2c(O)cccc2C3=O)[C@H]1C(=O)OC
- H2O [water]: CHEBI:15377; formula H2O, charge 0; SMILES O
Right side:
- 15-demethylaclacinomycin T [15-demethylaclacinomycin T zwitterion]: CHEBI:74354; formula C29H33NO10, charge 0; SMILES CC[C@@]1(O)C[C@H](O[C@H]2C[C@H]([NH+](C)C)[C@H](O)[C@H](C)O2)c2c(cc3c(c2O)C(=O)c2c(O)cccc2C3=O)[C@H]1C(=O)[O-]
- methanol: CHEBI:17790; formula CH4O, charge 0; SMILES CO
Reaction SMILES (left to right): CC[C@@]1(O)C[C@H](O[C@H]2C[C@H]([NH+](C)C)[C@H](O)[C@H](C)O2)C2=C(/C=C3/C(=O)C4=C(C(=O)/C3=C/2[O-])C(O)=CC=C4)[C@H]1C(=O)OC.[H]O[H]>>CC[C@@]1(O)C[C@H](O[C@H]2C[C@H]([NH+](C)C)[C@H](O)[C@H](C)O2)C2=C(O)/C3=C(/C=C/2[C@H]1C(=O)[O-])C(=O)C1=C(C3=O)C(O)=CC=C1.CO
Status: approved, chemically balanced.
Gene Ontology function: GO:0102530 aclacinomycin T methylesterase activity
Cross-references: MetaCyc RXN-14703; KEGG R10545

Enzymes curated in Swiss-Prot (1 proteins, 1 organisms):
- Streptomyces purpurascens: rdmC, Aclacinomycin methylesterase RdmC (Q54528; experimental; PMID:11004563)

Literature: PMID:12878604, PMID:11004563
